Pathway: nitric oxide reduction
Organism: Vibrio vulnificus (strain YJ016)

Class: Nitrogen metabolism

Member: Anaerobic nitric oxide reductase transcription regulator NorR, gene norR (VVA0180), UniProt Q7MFY9
  Function: Required for the expression of anaerobic nitric oxide (NO) reductase, acts as a transcriptional activator for at least the norVW operon. Activation also requires sigma-54.
  Evidence for the pathway: by sequence model
Member: Anaerobic nitric oxide reductase flavorubredoxin, gene norV (VVA0181), UniProt Q7MFY8
  Cofactors: Fe cation, FMN
  Location: Cytoplasm
  Function: Anaerobic nitric oxide reductase; uses NADH to detoxify nitric oxide (NO), protecting several 4Fe-4S NO-sensitive enzymes. Has at least 2 reductase partners, only one of which (NorW, flavorubredoxin reductase) has been identified. NO probably binds to the di-iron center; electrons enter from the NorW at rubredoxin and are transferred sequentially to the FMN center and the di-iron center. Also able to function as an aerobic oxygen reductase.
  Evidence for the pathway: by sequence model
Member: Nitric oxide reductase FlRd-NAD(+) reductase, gene norW (VVA0182), UniProt Q7MFY7, EC 1.18.1.-
  2 reduced [nitric oxide reductase rubredoxin domain] + NAD(+) + H(+) = 2 oxidized [nitric oxide reductase rubredoxin domain] + NADH [RHEA:42960]
  Cofactors: FAD
  Location: Cytoplasm
  Function: One of at least two accessory proteins for anaerobic nitric oxide (NO) reductase. Reduces the rubredoxin moiety of NO reductase.
  Evidence for the pathway: by sequence model
